Organism: Homo sapiens

Complexes listed under this subunit:
1. [this subunit] x2, CLEC1B x2 [PDB; PDB:3wsr]
2. [this subunit] x2 [PDB; PDB:4yo0, PDB:5xcv, PDB:7c94]

Subunit: PDPN